# The Rosette Nanotube Porin (RosNT) Family (TC 1.D.149)

Transporter Classification Database family. Class 1: Channels/Pores; subclass 1.D: Non-Ribosomally Synthesized Channels.

The Rosette Nanotube Porin (RosNT) Family Rosette nanotubes (RNTs) are a class of materials formed by molecular self-assembly of a fused guanine-cytosine base (GwedgeC base). An important feature of these self-assembled nanotubes is their precise atomic structure, intriguing for rational design and optimization as synthetic transmembrane porins. Tripathi et al. 2020 presented experimental observations of ion transport across 1.1 nm inner diameter RNT porins (RNTPs) of various lengths in the range 5-200 nm. In a typical experiment, custom lipophilic RNTPs were first inserted into lipid vesicles; the vesicles then spontaneously fused with a planar lipid bilayer, which produced stepwise increases of ionic current across the bilayer. Measurements in 1 M KCl solution indicated ion transport rates of approximately 50 ions s-1 V-1 m, which for short channels amounts to conductance values of approximately 1 nS, commensurate with naturally occurring toxin channels such as alpha-hemolysin. Measurements of interaction times of alpha-cyclodextrin with RNTPs revealed two distinct unbinding time scales, which suggested that interactions of either face of alpha-cyclodextrin with the RNTP face are differentiable, backed with all-atom molecular dynamics simulations. hese results highlight the potential of RNTPs as self-assembled nonproteinaceous single-molecule sensors and selective nanofilters with tunable functionality through chemistry (Tripathi et al. 2020).